Pathway figure: Seed Transcriptomics Analysis in Camellia oleifera Uncovers Genes Associated with Oil Content and Fatty Acid Composition
Paper: Seed Transcriptomics Analysis in Camellia oleifera Uncovers Genes Associated with Oil Content and Fatty Acid Composition. Ping Lin, et al. Int J Mol Sci. 2018 Jan;19(1):118. PMC5796067, F4a
Candidate Homo sapiens genes, from OCR of the figure and alias matching: ATR

Caption: Heatmap plots of genes of fatty acid biosynthesis pathway C. oleifera. The number in parentheses means the number of unigenes encoding these enzymes, which had a total RPKM value over 20. Plastid FA synthesis in the upper part (a); ER FA modification, acyl editing and TAG assembly in the lower part (b). The red boxes are the enzymes related to FA synthesis; the yellow boxes are the enzymes related to FA modification and acyl editing; the purple boxes are the enzymes related to TAG assembly. acyl-CoA: diacylglycerol (DAG) (1) was de novo synthesized DAG, and DAG (2) was PC-derived DAG. Data for the relative expression levels of genes were obtained by using the log2 of RPKM values. Abbreviations: ACCase, acetyl-CoA carboxylase; ACP, acyl carrier protein; DAG, diacylglycerol; DGAT, acyl-CoA:DAG acyltransferase; FabD, malonyl CoA:ACP transacylase; FabF, β-ketoacyl-ACP synthase; FabG, β-ketoacyl-ACP reductase; FabH, acetyl CoA:ACP transacylase; FabI and FabK, enoyl-ACP reductase; FabZ, β-hydroxyacyl ACP dehydrase; FAD2, fatty acid desaturase 2 (Δ-12 desaturase); FAD3, FAD7 and FAD8, Δ-15 desaturase; FAD6, fatty acid desaturase 6 (Δ-12 desaturase); FatA and FatB, acyl-ACP thioesterase; FFA, free fatty acid; G3P, glycerol-3-phosphate; GPAT, acyl-CoA:G3P acyltransferase; LACS, long chain acyl-CoA synthetase; LPA, lyso-phosphatidic acid; LPAAT, acyl-CoA:LPA acyltransferase; LPCAT, acyl-CoA:lysophosphatidylcholine acyltransferase; PA, phosphatidic acid; PAP, PA phosphatase; PC, phosphatidylcholine; PDAT, phospholipid:diacylglycerol acyltransferase; PDCT, PC:DAG cholinephosphotransferase; PLC, phospholipase C; PLD, phospholipase D. PUFA, polyunsaturated fatty acid; SAD, stearoyl-ACP desaturase (Δ-9 desaturase); TAG, triacylglycerol; ER, endoplasmic reticulum.
